Neutrophil Extracellular Traps Regulate HMGB1 Translocation and Kupffer Cell M1 Polarization During Acute Liver Transplantation Rejection
Neutrophil Extracellular Traps Regulate HMGB1 Translocation and Kupffer Cell M1 Polarization During Acute Liver Transplantation Rejection. Yanyao Liu, et al. Front Immunol. 2022;13:823511. PMC9120840, F10

The proposed model shows that NETs induce M1 polarization of Kupffer cells and HMGB1 translocation via HMGB1/TLR-4/MAPK signaling pathway during AR following liver transplantation. HMGB1 promotes NET formation by activating the HMGB1/TLR-4/MAPK signaling pathway. NETs stimulate M1 polarization of Kupffer cells and HMGB1 intracellular translocation. Subsequently, HMGB1 is released into the extracellular milieu to aggravate liver injury. HMGB1, high-mobility group box 1 protein; TLR-4, toll-like receptor 4; MAPK, mitogen-activated protein kinase; AR, acute rejection.

Possible Mus musculus genes, matched automatically to the figure's text: Ar, Hmgb1, Tlr4
